# Mcat, malonyl CoA:ACP acyltransferase (mitochondrial) (Rattus norvegicus)

Lipid-related gene in the LIPID MAPS Proteome Database (LMP013383). Gene ID 315173. UniProt D3ZPF2.

Synonyms: RGD1306698;
Alternate names: malonyl-CoA-acyl carrier protein transacylase, mitochondrial;
Map Location: 7q34
KEGG pathways: Fatty acid biosynthesis; Fatty acid biosynthesis, initiation; Fatty acid metabolism; Metabolic pathways
GO function: [acyl-carrier-protein] S-malonyltransferase activity (IEA); poly(A) RNA binding (IEA)
GO component: mitochondrion (IEA)
Domains: Acyl transferase; Acyl transferase domain; Acyl transferase/acyl hydrolase/lysophospholipase; Malonyl-CoA ACP transacylase, ACP-binding